EXOSC2: pathway-derived functional interactions
Reactome functional interaction network. Organism: Homo sapiens.

- EXOSC2 acts on [catalysis] BMS1, DCAF13, DDX47, DDX49, DDX52, DHX37, EMG1, FBL, FCF1, HEATR1, IMP3, IMP4, KRR1, MPHOSPH10, NOC4L, NOL11, NOL6, NOP14, NOP56, NOP58, PDCD11, PWP2, RCL1, RPS14, RPS2, RPS6, RPS7, RPS9, RRP36, RRP7A, RRP9, SNU13, TBL3, UTP11, UTP14A, UTP15, UTP18, UTP20, UTP25, UTP3, UTP4, UTP6, WDR3, WDR36, WDR43, WDR46, WDR75.
- EXOSC2 inhibits (-) and is acted on by [activation, inhibition] ATF4.
- EXOSC2 is acted on by [activation, same complex, shared input] MTREX.
- EXOSC2 is acted on by [activation, same complex] EXOSC10, EXOSC5.
- EXOSC2 is functionally linked, without direction, to [same complex, shared input] DCP1A, DCP2, KHSRP, NCBP1, NCBP2, PABPN1, PAPOLG, PARN, RBM26, RBM27, RBM7, SRRT, TNPO1, XRN1, YTHDC1, YTHDC2, ZC3H18, ZC3H3, ZC3H4, ZCCHC8, ZFC3H1, ZFP36, ZFP36L1.
- EXOSC2 is functionally linked, without direction, to [same complex] C1D, DIS3, EXOSC1, EXOSC3, EXOSC4, EXOSC6, EXOSC7, EXOSC8, EXOSC9, HBS1L, MPHOSPH6, SKIC2, SKIC3, SKIC8, TENT4A, TENT4B, ZCCHC7.